TSHB (thyroid stimulating hormone, beta)
Signalling relations curated in SPIKE. Organism: Homo sapiens.

- Upstream: LHX4 regulates (effect not stated) TSHB by transcription regulation [Pfaeffle 2008, PMID 18073311]
- Upstream: LHX3 regulates (effect not stated) TSHB by transcription regulation [Sloop 1999, PMID 10598593]